Pdk2, pyruvate dehydrogenase kinase, isozyme 2 (Rattus norvegicus)
============================================================

Lipid-related gene in the LIPID MAPS Proteome Database (LMP012757). Gene ID 81530. UniProt Q64536.

Alternate names: pyruvate dehydrogenase kinase, isozyme 2; PDK P45; PDH kinase 2; pyruvate dehydrogenase 2; pyruvate dehydrogenase kinase, isoenzyme 2; pyruvate dehydrogenase kinase 2 subunit p45 (PDK2); [Pyruvate dehydrogenase [lipoamide]] kinase isozyme 2, mitochondrial; [Pyruvate dehydrogenase (acetyl-transferring)] kinase isozyme 2, mitochondrial;
Map Location: 10q31
EC Number: 2.7.11.2
Summary: catalyzes the phosphorylation and inactivation of the pyruvate dehydrogenase complex; plays a role in the regulation of glucose oxidation [RGD, Feb 2006]
Catalytic Activity: ATP + [pyruvate dehydrogenase (acetyl- transferring)] = ADP + [pyruvate dehydrogenase (acetyl- transferring)] phosphate. {ECO:0000269 PubMed:11486000, ECO:0000269 PubMed:12573248, ECO:0000269 PubMed:18387944, ECO:0000269 PubMed:22910903, ECO:0000269 PubMed:7961963, ECO:0000269 PubMed:9405293}.
Enzyme Regulation: Activity increases in response to increased acetyl-CoA and NADH levels and upon binding to the pyruvate dehydrogenase subunit DLAT. Inhibited by ADP and pyruvate; these compounds interfere with DLAT binding and thereby inhibit kinase activity. Inhibited by dichloroacetate. Inhibited by AZD7545; this compound interferes with DLAT binding and thereby inhibits kinase activity. Reactive oxygen species cause the formation of disulfide bonds, and thereby inhibit the enzyme
Function: Kinase that plays a key role in the regulation of glucose and fatty acid metabolism and homeostasis via phosphorylation of the pyruvate dehydrogenase subunits PDHA1 and PDHA2. This inhibits pyruvate dehydrogenase activity, and thereby regulates metabolite flux through the tricarboxylic acid cycle, down-regulates aerobic respiration and inhibits the formation of acetyl-coenzyme A from pyruvate. Inhibition of pyruvate dehydrogenase decreases glucose utilization and increases fat metabolism. Mediates cellular responses to insulin. Plays an important role in maintaining normal blood glucose levels and in metabolic adaptation to nutrient availability. Via its regulation of pyruvate dehydrogenase activity, plays an important role in maintaining normal blood pH and in preventing the accumulation of ketone bodies under starvation. Plays a role in the regulation of cell proliferation and in resistance to apoptosis under oxidative stress. Plays a role in p53/TP53-mediated apoptosis. {ECO:0000269 PubMed:11486000, ECO:0000269 PubMed:12573248, ECO:0000269 PubMed:14641018, ECO:0000269 PubMed:22910903, ECO:0000269 PubMed:7961963}.
Similarity: Belongs to the PDK/BCKDK protein kinase family
Similarity: Contains 1 histidine kinase domain
Subcellular Location: Mitochondrion matrix .
Subunit: Homodimer, and heterodimer with PDK1. Interacts with the pyruvate dehydrogenase complex subunit DLAT, and is part of the multimeric pyruvate dehydrogenase complex that contains multiple copies of pyruvate dehydrogenase (E1), dihydrolipoamide acetyltransferase (DLAT, E2) and lipoamide dehydrogenase (DLD, E3). {ECO:0000269 PubMed:11483605, ECO:0000269 PubMed:11978179, ECO:0000269 PubMed:12573248, ECO:0000269 PubMed:18387944}.
Tissue Specificity: Detected in heart (at protein level). Highest level of expression in heart and skeletal muscle and the lowest in spleen and lung. Liver, kidney, brain and testis levels are intermediate. {ECO:0000269 PubMed:22910903, ECO:0000269 PubMed:7961963, ECO:0000269 PubMed:9405293}.
GO function: ATP binding (IDA); protein complex binding (IDA); protein heterodimerization activity (IDA); protein homodimerization activity (IDA); protein serine/threonine kinase activity (IDA); pyruvate dehydrogenase (acetyl-transferring) kinase activity (IDA)
GO process: cellular response to nutrient (ISS); glucose homeostasis (ISS); glucose metabolic process (IEA); insulin receptor signaling pathway (ISS); peptidyl-serine phosphorylation (IDA); protein phosphorylation (IDA); regulation of acetyl-CoA biosynthetic process from pyruvate (ISS); regulation of cellular ketone metabolic process (ISS); regulation of gluconeogenesis (ISS); regulation of glucose metabolic process (ISS); regulation of pH (ISS)
GO component: mitochondrial pyruvate dehydrogenase complex (ISS); mitochondrion (IDA); pyruvate dehydrogenase complex (IDA)
Domains: Branched-chain alpha-ketoacid dehydrogenase kinase/Pyruvate dehydrogenase kinase, N-terminal; Histidine kinase-like ATPase, C-terminal domain; Signal transduction histidine kinase, core